Text mining of the figure suggests these Homo sapiens genes: CD79A, TNFSF13B, TNFSF13, ANP32B, C3, C5, ERVK-3, C6, C7, C8A, C8B, C8G, C9, C5AR1

Caption: Summary of target-based treatment aspect for IgA nephropathy. The 3 main treatment approaches based on the pathogenesis of IgA nephropathy (T cell-mediated, B cell-mediated, and complement-mediated pathways) are illustrated. Telitacicept, highlighted in red oval, especially inhibits the BAFF/APRIL pathway through the B cell-mediated pathway. Abbreviations: APRIL, a proliferation-inducing ligand; BAFF, B cell activating factor; Gd-IgA1, galactose-deficient immunoglobin A; MAC, membrane attack complex
Paper: Recent Advancements in the Therapeutic Landscape of IgA Nephropathy and the Impact of Dual Blockers: Telitacicept. Karthick Kumaran Munisamy Selvam, et al. Kidney Med. 2026 Jun;8(6). PMC13202553, F4
Pathway figure: Target-based treatment aspect for IgA nephropathy
